coenzyme B/coenzyme M regeneration V (formate-dependent)

Organisms with evidence: Methanococcus maripaludis
Source: MetaCyc

Reaction steps:
1. CoB-CoM heterodisulfide + 2 formate + 2 oxidized ferredoxin [iron-sulfur] cluster => coenzyme B + coenzyme M + 2 reduced ferredoxin [iron-sulfur] cluster + 2 CO2 (EC 1.8.98.6; RXN-18529)
   enzyme: formate:CoB-CoM heterodisulfide,ferredoxin reductase [Methanococcus maripaludis], encoded by fdhA1 (MMP1298) + fdhB1 (MMP1297) + hdrA1 (MMP1697) + hdrB1 (MMP1155) + hdrC1 (MMP1154)

Genes (5): fdhA1, fdhB1, hdrA1, hdrB1, hdrC1

Identifier: PWY-7868
Synonyms: CoB/CoM regeneration V; CoB-CoM heterodisulfide reduction V; coenzyme B-coenzyme M heterodisulfide reduction V
Pathway class: Coenzyme B/Coenzyme M Regeneration
Expected taxonomic range: Methanopyri; Methanobacteria; Methanococci; Methanomicrobia
